One subsystem of Imam2011_RhodobacterSphaeroides_MetabolicNetwork (BioModels MODEL1106220000), a genome-scale metabolic model of Cereibacter sphaeroides: 20 reactions and 12 genes.

- Chorismate + L-Glutamine ⇌ 4-Amino-4-deoxychorismate + L-Glutamate in the cytosol. aminodeoxychorismate synthase, encoded by RSP_0817.
- ATP + 10-Formyltetrahydrofolate + L-Glutamate ⇌ ADP + Orthophosphate + 10-FormyltetrahydrofolylL-glutamate + H in the cytosol. RXN0331, encoded by RSP_0930.
- ATP + Dihydropteroate + L-Glutamate ⇌ ADP + Orthophosphate + Dihydrofolate + H in the cytosol. folylpolyglutamate synthetase, encoded by RSP_0930.
- Tetrahydrofolate + NADP ⇌ Dihydrofolate + NADPH + H in the cytosol. dihydrofolate reductase, encoded by RSP_0389.
- Dihydrofolate + NADP ⇌ Folate + NADPH + H in the cytosol. dihydrofolate reductase, encoded by RSP_0389.
- Folate + 2 NADPH + 2 H → Tetrahydrofolate + 2 NADP in the cytosol. dihydrofolate reductase, encoded by RSP_0389.
- Tetrahydrofolate + Formate + ATP → ADP + Orthophosphate + 10-Formyltetrahydrofolate in the cytosol. formate--tetrahydrofolate ligase, encoded by RSP_0663.
- 10-Formyltetrahydrofolate + H2O ⇌ Formate + Tetrahydrofolate + H in the cytosol. formyltetrahydrofolate deformylase, encoded by RSP_0944.
- Formamidopyrimidinenucleosidetriphosphate + H2O ⇌ 2,5-Diaminopyrimidinenucleosidetriphosphate + Formate + H in the cytosol. putative GTP cyclohydrolase, encoded by RSP_1852.
- 2,5-Diaminopyrimidinenucleosidetriphosphate ⇌ 2,5-Diamino-6-(5'-triphosphoryl-3',4'-trihydroxy-2'-oxopentyl)- in the cytosol. putative GTP cyclohydrolase, encoded by RSP_1852.
- 2-Amino-4-hydroxy-6-(erythro-1,2,3-trihydroxypropyl)dihydropteridine + H2O ⇌ 2,5-Diamino-6-(5'-triphosphoryl-3',4'-trihydroxy-2'-oxopentyl)- in the cytosol. putative GTP cyclohydrolase, encoded by RSP_1852.
- ATP + Tetrahydrofolate + L-Glutamate ⇌ ADP + Orthophosphate + Tetrahydrofolyl-[Glu](2) + H in the cytosol. folylpolyglutamate synthetase, encoded by RSP_0930.
- 5,10-Methenyltetrahydrofolate + H2O ⇌ 10-Formyltetrahydrofolate + H in the cytosol. bifunctional 5,10-methylene-tetrahydrofolate dehydrogenase/5,10-methylene-tetrahydrofolate cyclohydrolase, encoded by RSP_0661.
- 4-Amino-4-deoxychorismate → 4-Aminobenzoate + Pyruvate + H in the cytosol. hypothetical protein, encoded by RSP_0816.
- 2-Amino-4-hydroxy-6-hydroxymethyl-7,8-dihydropteridine + 4-Aminobenzoate ⇌ Dihydropteroate + H2O in the cytosol. dihydropteroate synthase, encoded by RSP_1862.
- 2-Amino-7,8-dihydro-4-hydroxy-6-(diphosphooxymethyl)pteridine + 4-Aminobenzoate → Dihydropteroate + Diphosphate + H in the cytosol. dihydropteroate synthase, encoded by RSP_1862.
- GTP + H2O + H ⇌ Formamidopyrimidinenucleosidetriphosphate in the cytosol. putative GTP cyclohydrolase, encoded by RSP_1852.
- 2-Amino-4-hydroxy-6-(erythro-1,2,3-trihydroxypropyl)dihydropteridine + 3 H2O → 2-Amino-4-hydroxy-6-(D-erythro-1,2,3-trihydroxypropyl)-7,8- + 3 Orthophosphate + 3 H in the cytosol. RXN1342, encoded by ?.
- 2-Amino-4-hydroxy-6-(D-erythro-1,2,3-trihydroxypropyl)-7,8- ⇌ Glycolaldehyde + 2-Amino-4-hydroxy-6-hydroxymethyl-7,8-dihydropteridine in the cytosol. dihydroneopterin aldolase, encoded by RSP_1861.
- ATP + 2-Amino-4-hydroxy-6-hydroxymethyl-7,8-dihydropteridine ⇌ AMP + 2-Amino-7,8-dihydro-4-hydroxy-6-(diphosphooxymethyl)pteridine in the cytosol. 2-amino-4-hydroxy-6-hydroxymethyldihydropteridine pyrophosphokinase, encoded by RSP_1668.

Genes: RSP_0663, RSP_0944, RSP_1861, RSP_1668, RSP_1862, RSP_0389, RSP_0930, RSP_0817, RSP_0816, RSP_0661, RSP_1852, ?

Subsystem: Folate biosynthesis